Rhodopsin-alpha (Rhodopsin-alpha Family (Nonolfactory))
Signalling relations curated in SPIKE. Organism: Homo sapiens.

- Family with members: GPR85, GPR62, GPR78, CHRM4, CHRM5, ADORA3, LPAR2, MTNR1A, MTNR1B, HRH4, TAAR1, GPR27, ADRA1A, TAAR9, ADRA1B, ADRA1D, S1PR5, TAAR2, GPR3, DRD1, DRD3, DRD2, PTGDR, CHRM2, DRD4, PTGER1, PTGER2, CHRM1, PTGER3, MC4R, MC5R, PTGER4, ADORA1, CHRM3, ADORA2B, ADORA2A, S1PR4, LPAR3, MC1R, MC2R, TAAR8, MC3R, CPNE4, GPR12, HRH2, HTR1D, PTGIR, HTR1A, HTR1B, PTGFR, HTR2A, HTR2B, ADRB2, HTR1E, HTR4, HTR1F, GPR50, HTR2C, S1PR2, GPR52, ADRB1, HTR7, ADRA2C, HTR6, GPR173, S1PR3, ADRA2B, OPN1SW, ADRA2A, RRH, DRD5, GPR6, RHO, GPR26, CNR1, CNR2, TAAR6, S1PR1, LPAR1, OPN1MW, GPR61, CPNE3, TBXA2R, OPN1LW, TAAR3P, GPR21
- Member of: Rhodopsin (family)